TBATA (Homo sapiens): relations recorded in Comparative Toxicogenomics Database

TBATA is affected by S-(1,2-dichlorovinyl)-L-cysteine [PMID 35811015]; all-trans-retinoic acid [PMID 23830798]; benzo[a]pyrene [PMID 27901495]; bisphenol A [PMID 31601247]; fulvestrant [PMID 31601247]; lipopolysaccharide [PMID 35811015]; rifampicin [PMID 24552687].